Caption: Schematic of reaction pathway to prepare a sodium alginate (SA)-based double-network magnetic hydrogel. During the gelation of ammonium persulfate (APS) N,N,N′,N′-tetramethylethylenediamine (TEMED) and N,N′-methylenebis(acrylamide) (MBAA) were used as an activator and cross-linker, respectively [] © 2021 American Chemical Society.
Paper: Design of Magnetic Hydrogels for Hyperthermia and Drug Delivery. Sayan Ganguly, et al. Polymers (Basel). 2021 Dec;13(23):4259. PMC8659876, F10
Pathway figure: Design of Magnetic Hydrogels for Hyperthermia and Drug Delivery
